Poly(ribitol phosphate) teichoic acid biosynthesis in Streptococcus pneumoniae (strain Taiwan19F-14)

Class: Cell wall biogenesis

Member: Ribitol-5-phosphate cytidylyltransferase, gene tarI (SPT_0957), UniProt C1CR35, EC 2.7.7.40
  D-ribitol 5-phosphate + CTP + H(+) = CDP-L-ribitol + diphosphate [RHEA:12456]
  Evidence for the pathway: by sequence model
